CEACAM1: pathway-derived functional interactions
Reactome functional interaction network. Organism: Homo sapiens.

- CEACAM1 acts on [activation] FN1, ITGA5, ITGB1.
- CEACAM1 is acted on by [expression control] BRCA1, GATA2, HEY1, SP1, SP2, TAL1, USF1, USF2.